Pathway figure: The oxidative phosphorylation pathway
Paper: Comparative proteomic analysis of Ulva prolifera response to high temperature stress. Meihua Fan, et al. Proteome Sci. 2018;16:17. PMC6204280, F5
Candidate Homo sapiens genes, from OCR of the figure and alias matching: C1QC, C1QB, C1S, C1QA, C1R
